Organism: Homo sapiens

Regulation collected from pathway and interaction resources:
- AR (Androgen receptor) regulates transcription of [this gene product] [HTRIdb; PMID 20610535]
- FOXP3 (Forkhead box protein P3) regulates transcription of [this gene product] [HTRIdb; PMID 20554955]
- TRIM28 (Transcription intermediary factor 1-beta) regulates transcription of [this gene product] [PAZAR; PMID 17542650]

Intercellular roles and location: intracellular, transmembrane

Target: DNAH14
Identifier: Q0VDD8
Protein name: Dynein axonemal heavy chain 14